Catecholate siderophore receptor fiu (fiu, b0805, UniProt P75780); also called Ferric iron uptake protein, TonB-dependent receptor fiu

Organism: Escherichia coli K-12 MG1655
Location: Cell outer membrane
General function: Involved in receptor activity
Specific function: Involved in the active transport across the outer membrane of iron complexed with catecholate siderophores such as dihydroxybenzoylserine and dihydroxybenzoate. It derives its energy for transport by interacting with the trans-periplasmic membrane protein tonB. Can also transport catechol-substitued cephalosporins. Receptor for microcins M, H47 and E492

Metabolites
ferric 2,3-dihydroxybenzoylserine; Hydrogen ion

Gene Ontology
Component: cell part; membrane
Function: binding; cation binding; cation transmembrane transporter activity; di-, tri-valent inorganic cation transmembrane transporter activity; inorganic cation transmembrane transporter activity; ion binding; ion transmembrane transporter activity; iron ion binding; iron ion transmembrane transporter activity; metal ion binding; molecular transducer activity; receptor activity; siderophore-iron transmembrane transporter activity; signal transducer activity; substrate-specific transmembrane transporter activity; transition metal ion binding; transmembrane transporter activity; transporter activity
Process: establishment of localization; siderophore transport; transport

References
PMID 9278503, PMID 3072926, PMID 16718603, PMID 2139424, PMID 16738553, PMID 10806384, PMID 10411720, PMID 1804764, PMID 2407721, PMID 8905232, PMID 12949180